nitrobenzene degradation II

Organisms with evidence: Comamonas sp. JS765
Source: MetaCyc

Identifier: PWY-5640
Pathway class: Nitrobenzene Degradation
Expected taxonomic range: Bacteria
References: PMID 10382261, 11823201, 8368838, 16535050

Summary:
nitrobenzene is frequently released in the effluent from explosives manufacture as well as in the manufacture of organic chemicals and plastics. It is the primary starting material for the manufacture of aniline, a compound used in the production of polyurethane [PMID 8368838]. The pollution potential of nitrobenzene is very large, and it is listed among the U.S. Environmental Protection Agency priority pollutants [Callahan79].

The bacterium Comamonas sp. JS765, which was isolated from an industrial waste treatment plant in New Jersey, can utilize nitrobenzene as the sole source for carbon, nitrogen and energy [PMID 16535050]. nitrobenzene is converted to catechol by the enzyme nitroarene dioxygenase complex, a large complex that belongs to the family of Rieske nonheme iron oxygenases [PMID 11823201]. The catechol is then degraded by a meta-cleavage pathway via 2-oxopent-4-enoate to pyruvate and acetyl-CoA [PMID 10382261].

A different pathway for the degeradation of nitrobenzene is described in nitrobenzene degradation I.

Steps:
1. nitrobenzene + oxygen + NADH => catechol + nitrite + NAD+ (EC 1.14.12.23; RXN-3661)
   enzyme: nitrobenzene dioxygenase [Comamonas sp. JS765], encoded by nbzAb (Q8RTL5) + nbzAd (Q8RTL3) + nbzAc (Q8RTL4); cofactors: a Rieske [2Fe-2S] iron-sulfur cluster, FAD
   enzyme: nitrobenzene dioxygenase, encoded by cnbAa (F4Y9I5) + cnbAb (F4Y9I4) + cnbAc (F4Y9J0) + cnbAd (F4Y9J1); cofactors: a Rieske [2Fe-2S] iron-sulfur cluster
   enzyme: nitrobenzene dioxygenase [Comamonas sp. JS765], encoded by nbzAa

Genes (8): nbzAb, nbzAd, nbzAc, cnbAa, cnbAb, cnbAc, cnbAd, nbzAa
